Organism: Bacteroides thetaiotaomicron (strain ATCC 29148 / DSM 2079 / JCM 5827 / CCUG 10774 / NCTC 10582 / VPI-5482 / E50)

Sub-pathway: L-glutamate 5-semialdehyde from L-glutamate
Step 1 of 2: Glutamate 5-kinase, gene proB (BT_3719), UniProt Q8A1E7, EC 2.7.2.11
  L-glutamate + ATP = L-glutamyl 5-phosphate + ADP [RHEA:14877]
  Location: Cytoplasm
  Function: Catalyzes the transfer of a phosphate group to glutamate to form L-glutamate 5-phosphate.
  Evidence for the pathway: by sequence model
Step 2 of 2: Gamma-glutamyl phosphate reductase, gene proA (BT_3718), UniProt Q8A1E8, EC 1.2.1.41
  L-glutamate 5-semialdehyde + phosphate + NADP(+) = L-glutamyl 5-phosphate + NADPH + H(+) [RHEA:19541]
  Location: Cytoplasm
  Evidence for the pathway: by sequence model

Pathway: L-proline biosynthesis (amino-acid biosynthesis) in Bacteroides thetaiotaomicron (strain ATCC 29148 / DSM 2079 / JCM 5827 / CCUG 10774 / NCTC 10582 / VPI-5482 / E50).
